Megakaryocyte precursor
Organism: Homo sapiens
Source: CellTypist, cell type

Members (8):
CAVIN1, CLEC4C, FCER1A, FCRL4, FOXH1, GATA2, PRSS57, TRBV11-1